Enzyme: gsk3
Species: Schizosaccharomyces pombe
Database: iPTMnet
Note: the organism is that of the substrates

Substrates (phosphorylation sites) (1):
- gsk3 (serine/threonine protein kinase Gsk3): Y192 (UniProt); PMID 18257517
